Organism: Bos taurus
Type: enzyme
General function: Involved in transport
Specific function: Choline transporter.

Associated metabolites
Choline

Protein: Choline transporter-like protein 2 (gene SLC44A2, UniProt A5D7H3, BMDBP02082)